# TIF4631

Organism: Saccharomyces cerevisiae S288C
Source: Gene Ontology annotations (SGD)

Activated targets (1):
- TIF1 (S000001767), translation initiation factor eIF4A: target of ATPase activator activity, direct assay, PMID 18606994; target of ATPase activator activity, direct assay, PMID 21062831; target of ATPase activator activity, direct assay, PMID 24080224

Regulator gene: S000003394, translation initiation factor eIF4G
